# 3-hydroxyisobutyrate dehydrogenase, mitochondrial (HIBADH, UniProt P31937)

Organism: Homo sapiens
EC: 1.1.1.31

## Reactions catalysed
(S)-3-Hydroxyisobutyric acid + NAD => (S)-Methylmalonic acid semialdehyde + NADH + Hydrogen Ion
(S)-3-Hydroxyisobutyric acid => (S)-Methylmalonic acid semialdehyde